MNXR202595: reaction in the MetaNetX namespace

Reaction: 5-hydroxymethyluracil + 2-deoxy-D-ribose 5-phosphate = 5-hydroxymethyl-dUMP + H2O
Mass and charge balanced.
Compounds:
- 5-hydroxymethyluracil (MNXM1368887; chebi:16964), C5H6N2O3, charge 0, SMILES O=C1NC=C(CO)C(=O)N1
- 2-deoxy-D-ribose 5-phosphate (MNXM732594; chebi:62877), C5H9O7P, charge -2, SMILES O=P([O-])([O-])OC[C@H]1OC(O)C[C@@H]1O
- 5-hydroxymethyl-dUMP (MNXM163213; chebi:90409), C10H13N2O9P, charge -2, SMILES O=C1NC(=O)N([C@H]2C[C@H](O)[C@@H](COP(=O)([O-])[O-])O2)C=C1CO
- H2O (WATER; mnx:WATER), H2O, charge 0, SMILES [H]O[H]

The same reaction in each source database:
- Rhea 77099: 5-hydroxymethyl-dUMP + H2O = 5-hydroxymethyluracil + 2-deoxy-D-ribose 5-phosphate
